AMP biosynthesis via salvage pathway in Shewanella pealeana (strain ATCC 700345 / ANG-SQ1)

Class: Purine metabolism

Sub-pathway: AMP from adenine
Step 1 of 1: Adenine phosphoribosyltransferase, gene apt (Spea_1507), UniProt A8H2P5, EC 2.4.2.7
  AMP + diphosphate = 5-phospho-alpha-D-ribose 1-diphosphate + adenine [RHEA:16609]
  Location: Cytoplasm
  Evidence for the pathway: by sequence model
